Ro 15-4513
Homo sapiens, Comparative Toxicogenomics Database, MeSH C042957

Interactions in context:
- Ro 15-4513 binds to and results in increased activity of [GABRA6 protein binds to GABRB3 protein binds to GABRG2 protein] (PMID 8632757)
- Ro 15-4513 promotes the reaction [gamma-Aminobutyric Acid binds to and results in increased activity of [GABRA6 protein binds to GABRB3 protein binds to GABRG2 protein]] (PMID 8632757)
